7-benzyloxy-4-trifluoromethylcoumarin
Pan troglodytes, Comparative Toxicogenomics Database, MeSH C419147

Interactions in context:
- alpha-naphthoflavone promotes the reaction [CYP3A4 protein results in increased oxidation of 7-benzyloxy-4-trifluoromethylcoumarin] (PMID 19299527)
- Amiodarone inhibits the reaction [CYP3A4 protein results in increased oxidation of 7-benzyloxy-4-trifluoromethylcoumarin] (PMID 19299527)
- Androstenedione promotes the reaction [CYP3A4 protein results in increased oxidation of 7-benzyloxy-4-trifluoromethylcoumarin] (PMID 19299527)
- Benzphetamine inhibits the reaction [CYP3A4 protein results in increased oxidation of 7-benzyloxy-4-trifluoromethylcoumarin] (PMID 19299527)
- Bromocriptine inhibits the reaction [CYP3A4 protein results in increased oxidation of 7-benzyloxy-4-trifluoromethylcoumarin] (PMID 19299527)
- Chenodeoxycholic Acid promotes the reaction [CYP3A4 protein results in increased oxidation of 7-benzyloxy-4-trifluoromethylcoumarin] (PMID 19299527)
- Chloramphenicol inhibits the reaction [CYP3A4 protein results in increased oxidation of 7-benzyloxy-4-trifluoromethylcoumarin] (PMID 19299527)
- Cholic Acid promotes the reaction [CYP3A4 protein results in increased oxidation of 7-benzyloxy-4-trifluoromethylcoumarin] (PMID 19299527)
- Cimetidine inhibits the reaction [CYP3A4 protein results in increased oxidation of 7-benzyloxy-4-trifluoromethylcoumarin] (PMID 19299527)
- Cisapride inhibits the reaction [CYP3A4 protein results in increased oxidation of 7-benzyloxy-4-trifluoromethylcoumarin] (PMID 19299527)
- Clotrimazole inhibits the reaction [CYP3A4 protein results in increased oxidation of 7-benzyloxy-4-trifluoromethylcoumarin] (PMID 19299527)
- Cyclosporine promotes the reaction [CYP3A4 protein results in increased oxidation of 7-benzyloxy-4-trifluoromethylcoumarin] (PMID 19299527)
- CYP3A4 protein results in increased oxidation of 7-benzyloxy-4-trifluoromethylcoumarin (PMID 19299527)
- Dehydroepiandrosterone promotes the reaction [CYP3A4 protein results in increased oxidation of 7-benzyloxy-4-trifluoromethylcoumarin] (PMID 19299527)
- Dexamethasone inhibits the reaction [CYP3A4 protein results in increased oxidation of 7-benzyloxy-4-trifluoromethylcoumarin] (PMID 19299527)
- Diazepam inhibits the reaction [CYP3A4 protein results in increased oxidation of 7-benzyloxy-4-trifluoromethylcoumarin] (PMID 19299527)
- Diltiazem inhibits the reaction [CYP3A4 protein results in increased oxidation of 7-benzyloxy-4-trifluoromethylcoumarin] (PMID 19299527)
- Enalapril inhibits the reaction [CYP3A4 protein results in increased oxidation of 7-benzyloxy-4-trifluoromethylcoumarin] (PMID 19299527)
- Erythromycin inhibits the reaction [CYP3A4 protein results in increased oxidation of 7-benzyloxy-4-trifluoromethylcoumarin] (PMID 19299527)
- Estrone inhibits the reaction [CYP3A4 protein results in increased oxidation of 7-benzyloxy-4-trifluoromethylcoumarin] (PMID 19299527)
- Ethinyl Estradiol inhibits the reaction [CYP3A4 protein results in increased oxidation of 7-benzyloxy-4-trifluoromethylcoumarin] (PMID 19299527)
- Flunitrazepam promotes the reaction [CYP3A4 protein results in increased oxidation of 7-benzyloxy-4-trifluoromethylcoumarin] (PMID 19299527)
- Hexobarbital inhibits the reaction [CYP3A4 protein results in increased oxidation of 7-benzyloxy-4-trifluoromethylcoumarin] (PMID 19299527)
- Ketoconazole inhibits the reaction [CYP3A4 protein results in increased oxidation of 7-benzyloxy-4-trifluoromethylcoumarin] (PMID 19299527)
- Metronidazole inhibits the reaction [CYP3A4 protein results in increased oxidation of 7-benzyloxy-4-trifluoromethylcoumarin] (PMID 19299527)
- Miconazole inhibits the reaction [CYP3A4 protein results in increased oxidation of 7-benzyloxy-4-trifluoromethylcoumarin] (PMID 19299527)
- Mifepristone inhibits the reaction [CYP3A4 protein results in increased oxidation of 7-benzyloxy-4-trifluoromethylcoumarin] (PMID 19299527)
- Nifedipine inhibits the reaction [CYP3A4 protein results in increased oxidation of 7-benzyloxy-4-trifluoromethylcoumarin] (PMID 19299527)
- Omeprazole inhibits the reaction [CYP3A4 protein results in increased oxidation of 7-benzyloxy-4-trifluoromethylcoumarin] (PMID 19299527)
- Progesterone promotes the reaction [CYP3A4 protein results in increased oxidation of 7-benzyloxy-4-trifluoromethylcoumarin] (PMID 19299527)
- Quinidine inhibits the reaction [CYP3A4 protein results in increased oxidation of 7-benzyloxy-4-trifluoromethylcoumarin] (PMID 19299527)
- Raloxifene Hydrochloride inhibits the reaction [CYP3A4 protein results in increased oxidation of 7-benzyloxy-4-trifluoromethylcoumarin] (PMID 19299527)
- Secobarbital inhibits the reaction [CYP3A4 protein results in increased oxidation of 7-benzyloxy-4-trifluoromethylcoumarin] (PMID 19299527)
- Tamoxifen promotes the reaction [CYP3A4 protein results in increased oxidation of 7-benzyloxy-4-trifluoromethylcoumarin] (PMID 19299527)
- Temazepam promotes the reaction [CYP3A4 protein results in increased oxidation of 7-benzyloxy-4-trifluoromethylcoumarin] (PMID 19299527)
- Terfenadine promotes the reaction [CYP3A4 protein results in increased oxidation of 7-benzyloxy-4-trifluoromethylcoumarin] (PMID 19299527)
- Triazolam promotes the reaction [CYP3A4 protein results in increased oxidation of 7-benzyloxy-4-trifluoromethylcoumarin] (PMID 19299527)
- Troleandomycin promotes the reaction [CYP3A4 protein results in increased oxidation of 7-benzyloxy-4-trifluoromethylcoumarin] (PMID 19299527)
- Verapamil inhibits the reaction [CYP3A4 protein results in increased oxidation of 7-benzyloxy-4-trifluoromethylcoumarin] (PMID 19299527)
